P53 and pRB pathways during senescence
The Potential Role of Senescence As a Modulator of Platelets and Tumorigenesis. Claudio A. Valenzuela, et al. Front Oncol. 2017;7:188. PMC5581331, Figure 2

The p53 and pRB pathways during senescence. Cellular senescence is triggered by the activation of one of two major tumor suppressive pathways, namely the p53 or the pRB pathway. Although the details may vary, activation of these pathways is marked by the inhibition of cyclin-dependent kinases (CDKs), the key enzymes involved in cell cycle progression. For example, stabilization of the transcription factor p53 in response to DNA damage (which is dependent on p19/ARF-mediated inhibition of MDM2, an E3-ubiquitin ligase that targets p53 for degradation) is followed by the p53-dependent transcription of genes involved in the orchestration of cellular senescence. One of these target genes, p21Cip1/WAF1, is a potent inhibitor of cyclin/CDK complexes, particularly cyclin E/CDK2 complexes. Similarly, p16INK4a, another inhibitor of CDKs that highly expressed in some senescent cells, inhibits cyclin D1/CDK4/6 complexes. The upregulation of both types of CDK inhibitors results in the inhibition of CDKs and the subsequent activation of the pRB pathway, which effectively blocks the G1-S cell cycle transition.

Candidate Homo sapiens genes, from OCR of the figure and alias matching: CCND1, MDM2, CDK6, CDK4, CDK2
